One subsystem of González-Domenech2012_MetabolicNetwork_iCG230 (BioModels MODEL1110130001), a genome-scale metabolic model of Blattabacterium cuenoti: 3 reactions and 3 genes.

1. malic enzyme (NADP), EC 1.1.1.40
   L-Malate_C4H4O5 + Nicotinamide adenine dinucleotide phosphate_C21H25N7O17P3 => CO2_CO2 + Nicotinamide adenine dinucleotide phosphate - reduced_C21H26N7O17P3 + Pyruvate_C3H3O3  (cytosol)
   Genes: BPLAN_230
   Evidence: PMID 19880743

2. inorganic diphosphatase, EC 3.6.1.1
   H2O_H2O + Diphosphate_HO7P2 => H+_H + 2 Phosphate_HO4P  (cytosol)
   Genes: BPLAN_004
   Evidence: PMID 19880743

3. phosphoenolpyruvate carboxykinase, EC 4.1.1.49
   ATP_C10H12N5O13P3 + Oxaloacetate_C4H2O5 => ADP_C10H12N5O10P2 + CO2_CO2 + Phosphoenolpyruvate_C3H2O6P  (cytosol)
   Genes: BPLAN_557
   Evidence: PMID 19880743

Genes: BPLAN_230, BPLAN_004, BPLAN_557

Subsystem: Anaplerotic reactions